# alpha-pyrone synthase
KEGG ortholog K16233
Symbol: pks18

Functional classification
- KEGG Orthology (KO) > Brite Hierarchies > Protein families: metabolism > Polyketide biosynthesis proteins
- Polyketide biosynthesis proteins > Polyketide synthase (PKS) > Type III PKS > Bacterial type

Genes in model organisms
- Mycobacterium tuberculosis H37Rv: Rv1372

Cross-references
- COG: COG3424

References
- Saxena P et al. A new family of type III polyketide synthases in Mycobacterium tuberculosis. J Biol Chem 278:44780-90 (2003) PMID:12941968
